OR8B3: innate immunity interactions
Curated in InnateDB. Organism: Homo sapiens.

- APP interacts with OR8B3 (physical association). protein array, PMID 21832049